MNXR166412: halimadienyl-diphosphate synthase

Reaction: geranylgeranyl diphosphate (MNXM1102545) = tuberculosinyl diphosphate (MNXM1687)
Mass and charge balanced.
Compounds:
- geranylgeranyl diphosphate (MNXM1102545; chebi:57533), C20H33O7P2, charge -3, SMILES CC(C)=CCCC(C)=CCCC(C)=CCCC(C)=CCOP(=O)([O-])OP(=O)([O-])[O-]
- tuberculosinyl diphosphate (MNXM1687; chebi:58822), C20H33O7P2, charge -3, SMILES C/C(=C\COP(=O)([O-])OP(=O)([O-])[O-])CC[C@@]1(C)[C@@H]2CCCC(C)(C)C2=CC[C@@H]1C
EC numbers: 5.5.1.16 (halimadienyl-diphosphate synthase)

The same reaction in each source database:
- Rhea 25621: geranylgeranyl diphosphate = tuberculosinyl diphosphate
